Protein folding (SBML model, repository LucaSforza/sbml2sim) (part 2 of 2)

Organism: Homo sapiens
Publication: PMID 18395510, PMID 15519848, PMID 15459659
Annotated as: Reactome R-HSA-391251, GO:0051084

Due to the crowded envirnoment within the cell, many proteins must interact with molecular chaperones to attain their native conformation (reviewed in Young et al., 2004). Chaperones recognize and associate with proteins in their non-native state and facilitate their folding by stabilizing the conformation of productive folding intermediates. Chaperones that take part broadly in de novo protein folding, such as the Hsp70s and the chaperonins, facilitate the folding process through cycles of substrate binding and release regulated by their ATPase activity (see Young et al., 2004; Spiess et al., 2004; Bigotti and Clarke, 2008).

- p-S18,S19,S20,S25-PDCL:G-protein beta 1-4:gamma complex [plasma membrane] [plasma membrane]: symbol species_8850558; Reactome R-HSA-8850558; UniProt P61952 GNG11; UniProt O60262 GNG7; UniProt P50150 GNG4; UniProt P16520 GNB3; UniProt P63218 GNG5; UniProt Q9HAV0 GNB4; UniProt P50151 GNG10. Derived from a Reactome Complex. Here is Reactomes nested structure for this complex: (P61952, O60262, P50150, P16520, P63218, Q9HAV0, P50151, O14610, P63211, Q9UK08, P62873, Q9P2W3, P63215, P59768, P62879, Q9UBI6, Q13371). Reactome uses a nested structure for complexes, which cannot be fully represented in SBML Level 3 Version 1 core
- RGS7,RGS9,(RGS6,RGS11):GNB5:CCT/TRiC:ADP [plasma membrane] [plasma membrane]: symbol species_8850537; Reactome R-HSA-8850537; UniProt P49758 RGS6; UniProt P17987 TCP1; UniProt P78371 CCT2; UniProt O75916 RGS9; UniProt O94810 RGS11; UniProt Q92526 CCT6B; UniProt Q99832 CCT7. Derived from a Reactome Complex. Here is Reactomes nested structure for this complex: (P49758, P17987, P78371, O75916, O94810, Q92526, Q99832, 8x456216, P49368, O14775, P48643, P50991, P49802, P40227, P50990). Reactome uses a nested structure for complexes, which cannot be fully represented in SBML Level 3 Version 1 core
- ATP [cytosol] [cytosol]: symbol species_113592; CHEBI:30616; Reactome R-ALL-113592. Derived from a Reactome SimpleEntity. This is a small compound
- p-S18,S19,S20,S25-PDCL [cytosol] [cytosol]: symbol species_6814228; UniProt Q13371 PDCL; Reactome R-HSA-6814228; Reactome R-MMU-6814228; Reactome R-RNO-6814228; Reactome R-CFA-6814228; Reactome R-BTA-6814228; Reactome R-SSC-6814228; Reactome R-DRE-6814228. Derived from a Reactome EntityWithAccessionedSequence. This is a protein
- Unfolded G-protein beta subunit:CCT/TRiC:ADP [cytosol] [cytosol]: symbol species_6814211; Reactome R-HSA-6814211; UniProt P17987 TCP1; UniProt P78371 CCT2; UniProt P16520 GNB3; UniProt Q9HAV0 GNB4; UniProt Q92526 CCT6B; UniProt Q99832 CCT7; CHEBI:456216. Derived from a Reactome Complex. Here is Reactomes nested structure for this complex: (P17987, P78371, P16520, Q9HAV0, Q92526, Q99832, 8x456216, P49368, O14775, P48643, P62873, P50991, P40227, P50990, P62879). Reactome uses a nested structure for complexes, which cannot be fully represented in SBML Level 3 Version 1 core
- Casein kinase II [cytosol] [cytosol]: symbol species_201711; Reactome R-HSA-201711; UniProt P68400 CSNK2A1; UniProt P19784 CSNK2A2; UniProt P67870 CSNK2B; Reactome R-MMU-201711; Reactome R-RNO-201711; Reactome R-CFA-201711; Reactome R-BTA-201711. Derived from a Reactome Complex. Here is Reactomes nested structure for this complex: (6xP68400, 6xP19784, 2xP67870). Reactome uses a nested structure for complexes, which cannot be fully represented in SBML Level 3 Version 1 core
- PDCL [cytosol] [cytosol]: symbol species_6813727; UniProt Q13371 PDCL; Reactome R-HSA-6813727; Reactome R-MMU-6813727; Reactome R-RNO-6813727; Reactome R-CFA-6813727; Reactome R-BTA-6813727; Reactome R-SSC-6813727; Reactome R-XTR-6813727. Derived from a Reactome EntityWithAccessionedSequence. This is a protein

Reactions
1. Exchange of ADP for ATP in CCT/TriC:actin complex: CCT/TRiC:ADP:actin [cytosol] [cytosol] + 8 ATP [cytosol] [cytosol] => CCT/TRiC:ATP:actin [cytosol] [cytosol] + 8 ADP [cytosol] [cytosol]
   Reactome R-HSA-390459, PMID 9153422, PMID 7909354
   The interaction between CCT and unfolded target proteins is thought to occur when CCT is in its ADP-bound state. ADP is then exchanged for ATP in CCT.
2. CK2 phosphorylates PDCL: 4 ATP [cytosol] [cytosol] + PDCL [cytosol] [cytosol] => 4 ADP [cytosol] [cytosol] + p-S18,S19,S20,S25-PDCL [cytosol] [cytosol]
   catalyst: Casein kinase II [cytosol] [cytosol]
   Reactome R-HSA-6814409, GO:0004674, EC 2.7.11.1, EC 2.7.11.28, EC 2.7.11.29, EC 2.7.11.3, EC 2.7.11.9, PMID 16717095, PMID 15889144
   The casein kinase II (CK2) complex phosphorylates PDCL (PhLP1) at the N-terminal serine residues S18, S19, S20 and S25. The phosphorylation at S20 is the most critical for PDCL-mediated folding of the G-protein beta subunit (Lukov et al. 2005, Lukov et al. 2006).
3. Hydrolysis of ATP and release of tubulin folding intermediate from CCT/TriC: GTP [cytosol] [cytosol] + CCT/TRiC:ATP:unfolded tubulin complex [cytosol] [cytosol] => CCT/TRiC:ADP [cytosol] [cytosol] + tubulin-GTP folding intermediate [cytosol] [cytosol] + 8 Pi [cytosol] [cytosol]
   Reactome R-HSA-389954, PMID 12732144
   Group II chaperonins enclose substrate proteins following substrate binding through the formation of a "built- in" lid over the central cavity. Upon ATP binding, lid formation is triggered by the transition state of ATP hydrolysis (Meyer, et al., 2003). In the case of CCT-mediated tubulin folding, one or more rounds of ATP hydrolysis are likely required before the association of non-exchangeable GTP with chaperonin-bound alpha tubulin.
4. ATP hydrolysis promotes folding of G-protein beta by TRiC/CCT: Unfolded G-protein beta subunit:CCT/TRiC:ATP [cytosol] [cytosol] => Partially folded G-protein beta subunit:CCT/TRiC:ADP [cytosol] [cytosol] + Pi [cytosol] [cytosol]
   Reactome R-HSA-6814120, PMID 25675501, PMID 16717095, PMID 15889144
   In an ATP-dependent process, G-beta reaches a near-native state in the folding cavity of TRiC, except that TRiC cannot mediate the folding of the seven-bladed beta propeller of the G-protein beta to a stable conformation (Plimpton et al. 2015).
5. ATP binds G-protein beta associated TRiC/CCT: ATP [cytosol] [cytosol] + Unfolded G-protein beta subunit:CCT/TRiC:ADP [cytosol] [cytosol] => Unfolded G-protein beta subunit:CCT/TRiC:ATP [cytosol] [cytosol] + ADP [cytosol] [cytosol]
   Reactome R-HSA-6814124, PMID 9153422
   Based on structural studies of the TRiC/CCT chaperonin complex, the exchange of ADP for ATP enables conformational change of the chaperonin complex needed for folding of substrate proteins. It is assumed that TRiC/CCT-mediated folding of the G-protein beta subunit follows this universal pattern of TRiC/CCT functioning (Melki et al. 1997).
6. PDCL promotes formation of G-beta:G-gamma heterodimers: p-S18,S19,S20,S25-PDCL:G-protein beta 1-4 subunit [cytosol] [cytosol] + G-protein gamma subunit [plasma membrane] [plasma membrane] => p-S18,S19,S20,S25-PDCL:G-protein beta 1-4:gamma complex [plasma membrane] [plasma membrane]
   Reactome R-HSA-6814418, PMID 16717095, PMID 15889144, PMID 23637185, PMID 25675501
   G-protein gamma subunit binds folded G-protein beta subunits 1-4 associated with PDCL (PhLP1) after release from TRiC/CCT, resulting in formation of the G-protein beta:gamma complex (Lukov et al. 2006, Plimpton et al. 2015). In Pdcl-depleted mouse rods, G-protein beta:gamma dimer formation is decreased 50-fold, leading to 10-fold reduction in light sensitivity (Lai et al. 2013).
7. PDCL binds G-protein beta and TRiC/CCT: Partially folded G-protein beta subunit:CCT/TRiC:ADP [cytosol] [cytosol] + p-S18,S19,S20,S25-PDCL [cytosol] [cytosol] => p-S18,S19,S20,S25-PDCL:Partially folded G-protein beta subunit:CCT/TRiC:ADP [cytosol] [cytosol]
   Reactome R-HSA-6814121, PMID 25675501, PMID 16717095, PMID 15889144
   PDCL (PhLP1), phosphorylated by the casein kinase II complex (CK2), simultaneously binds to the unfolded G-protein beta subunit and the TRiC/CCT chaperonin (Lukov et al. 2005, Lukov et al. 2006, Plimpton et al. 2015). Phosphorylation is not a prerequisite for PDCL binding to TRiC/CCT and the unfolded G-protein beta, but is necessary for PDCL-mediated release of folded G-protein beta from TRiC/CCT (Lukov et al. 2006).
8. alpha-tubulin:GTP + Cofactor E ->  alpha-tubulin:GTP:Cofactor E: GTP-alpha-tubulin folding intermediate [cytosol] [cytosol] + TBCE [cytosol] [cytosol] => Cofactor E:GTP-alpha tubulin folding [cytosol] [cytosol]
   Reactome R-HSA-389978, PMID 9265649, PMID 7592580
   Quasi-native alpha-tubulin folding intermediates generated via ATP-dependent interaction with CCT (Tian et al., 1995) are captured in a reversible reaction by cofactors B and/or E (Tian et al., 1997), forming the tubulin intermediate/cofactor complexes Factor B:alpha tubulin or Factor E:alpha tubulin.
9. Release of GNB5:RGS dimers from CCT/TRiC: RGS7,RGS9,(RGS6,RGS11):GNB5:CCT/TRiC:ADP [plasma membrane] [plasma membrane] => CCT/TRiC:ADP [cytosol] [cytosol] + GNB5:(RGS7,RGS9,(RGS6,RGS11)) [plasma membrane] [plasma membrane]
   Reactome R-HSA-8850539, PMID 19376773, PMID 25659125
   Dimers of folded G-protein beta 5 subunit (GNB5) and a RGS protein RGS7, RSG9, and probably RGS6 or RGS11, are released from the CCT/TRiC chaperonin complex (Howlett et al. 2009, Tracy et al. 2015).
10. RGS proteins bind GNB5 and CCT/TRiC: RGS7,RGS9,(RGS6,RGS11) [plasma membrane] [plasma membrane] + GNB5:CCT/TRiC:ADP [cytosol] [cytosol] => RGS7,RGS9,(RGS6,RGS11):GNB5:CCT/TRiC:ADP [plasma membrane] [plasma membrane]
   Reactome R-HSA-8850529, PMID 19376773, PMID 25659125
   RGS proteins RGS7, RGS9 and, probably RGS6 and RGS11, bind to folded G-protein beta 5 subunit (GNB5) associated with the CCT/TRiC chaperonin. A RGS protein can associate with GNB5 and CCT/TRiC only after PDCL (PhLP1) is released as PDCL and RGS protein interact with overlapping regions of GNB5 (Howlett et al. 2009, Tracy et al. 2015).
11. Beta-tubulin:GTP + Cofactor A ->  Beta-tubulin:GTP: Cofactor A: TBCA [cytosol] [cytosol] + GTP:beta-tubulin folding intermediate [cytosol] [cytosol] => cofactor A:GTP:beta-tubulin folding intermediate [cytosol] [cytosol]
   Reactome R-HSA-389956, PMID 9265649, PMID 8706133
   Beta-tubulin folding intermediates generated via ATP-dependent interaction with TriC/CCT are captured by tubulin-specific chaperones A and D (TBCA and TBCD) (Tian et al. 1996, Tian et al. 1997) in a reversible reaction forming tubulin intermediate/cofactor complexes Factor A:beta tubulin or Factor D:beta tubulin. TBCD is involved in the tubulin-folding pathway, acting as a GTPase activating protein (GAP) for beta-tubulin. The ADP-ribosylation factor-like protein 2 (ARL2) is able to down-regulate TBCD specifically, thus preventing microtuble disruption (Bhamidipati et al. 2000, Tian et al. 2010).
12. G-protein alpha releases G-protein heterotrimer from PDCL : p-S18,S19,S20,S25-PDCL:G-protein beta 1-4:gamma complex [plasma membrane] [plasma membrane] + G-protein alpha (q/11/14/15) [plasma membrane] [plasma membrane] => p-S18,S19,S20,S25-PDCL [cytosol] [cytosol] + G-protein heterotrimer [plasma membrane] [plasma membrane]
   Reactome R-HSA-8850560, PMID 15889144, PMID 25675501
   G-protein alpha associates with G-protein beta:gamma dimers bound to PDCL (PhLP1), resulting in release of the G-protein heterotrimer from PDCL co-chaperone (Lukov et al. 2005, Plimpton et al. 2015).
13. Beta-tubulin:GTP:Cofactor D:alpha-tubulin:GTP:Cofactor E:Cofactor C-> Beta-tubulin:GDP :alpha-tubulin:GTP heterodimer +Cofactor E+ Cofactor D+ Cofactor C+ Pi: beta-tubulin:GTP:Cofactor D:alpha-tubulin:GTP:Cofactor E : Cofactor C [cytosol] [cytosol] => TBCD [cytosol] [cytosol] + TBCC [cytosol] [cytosol] + alpha-beta heterodimer [cytosol] [cytosol] + TBCE [cytosol] [cytosol] + Pi [cytosol] [cytosol]
   Reactome R-HSA-389974, PMID 9265649
   Beta tubulin within the active (Factor E:alpha tubulin: Factor D:beta tubulin:Factor C )-supercomplex hydrolyzes GTP. This results in the dissociation of the complex and the release of the native tubulin heterodimer (Tian et al., 1997).
14. alpha-tubulin:GTP:Cofactor B  +Cofactor E ->  alpha-tubulin:GTP: Cofactor E +Cofactor B: Cofactor B:GTP-alpha tubulin [cytosol] [cytosol] + TBCE [cytosol] [cytosol] => TBCB [cytosol] [cytosol] + Cofactor E:GTP-alpha tubulin folding [cytosol] [cytosol]
   Reactome R-HSA-389963, PMID 9265649
   The factor B:alpha tubulin complex act as a reservoir capable of accepting or delivering alpha tubulin to cofactor E (Tian et al., 1997). In the reverse reaction, cofactor B may displace cofactor E in the cofactor E:alpha tubulin complex.
15. Beta-tubulin:GTP:Cofactor D:alpha-tubulin:GTP:Cofactor E+ Cofactor C-> Beta-tubulin:GTP:Cofactor D:alpha-tubulin:GTP:Cofactor E:Cofactor C: beta tubulin:GTP: Cofactor D:alpha tubulin:GTP:Cofactor E [cytosol] [cytosol] + TBCC [cytosol] [cytosol] => beta-tubulin:GTP:Cofactor D:alpha-tubulin:GTP:Cofactor E : Cofactor C [cytosol] [cytosol]
   Reactome R-HSA-389964, PMID 9265649
   Entry of cofactor C to the factor E:alpha tubulin: factor D:beta tubulin complex generates the active alpha:beta-supercomplex (Tian et al., 1997).
16. TRiC/CCT binds unfolded G-protein beta subunit: Unfolded G-protein beta subunit [cytosol] [cytosol] + CCT/TRiC:ADP [cytosol] [cytosol] => Unfolded G-protein beta subunit:CCT/TRiC:ADP [cytosol] [cytosol]
   Reactome R-HSA-6814119, PMID 25675501, PMID 16702223
   The TRiC/CCT chaperonin complex binds nascent, unfolded, G-protein beta subunit (GNB1, GNB2, GNB3, GNB4 or GNB5) (Wells et al. 2006). G-beta reaches a near-native state in the folding cavity of TRiC, except that TRiC cannot mediate the folding of the seven-bladed beta propeller of the G-protein beta to a stable conformation (Plimpton et al. 2015).
17. PDCL promotes G-protein beta 5 folding: p-S18,S19,S20,S25-PDCL:Partially folded GNB5:CCT/TRiC:ADP [cytosol] [cytosol] => p-S18,S19,S20,S25-PDCL [cytosol] [cytosol] + GNB5:CCT/TRiC:ADP [cytosol] [cytosol]
   Reactome R-HSA-8850534, PMID 19376773
   PDCL (PhLP1) increases stability of the G-protein beta 5 subunit (GNB5), presumably by assisting with the proper folding of GNB5, but does not release folded GNB5 from the TRiC/CCT chaperonin (Howlett et al. 2009).
18. Beta-tubulin:GTP: Cofactor A+ Cofactor D ->  Beta-tubulin:GTP:Cofactor D + Cofactor A: TBCD [cytosol] [cytosol] + cofactor A:GTP:beta-tubulin folding intermediate [cytosol] [cytosol] => TBCA [cytosol] [cytosol] + Cofactor D:GTP:beta tubulin [cytosol] [cytosol]
   Reactome R-HSA-389955, PMID 9265649
   Factor A:beta tubulin complex act as a reservoir capable of accepting or delivering its target tubulin protein to cofactor D (Tian et al., 1997). In the reverse reaction, Cofactor A may displace cofactor D in a cofactor D:beta tubulin complex.
19. Beta-tubulin:GTP:Cofactor D+alpha-tubulin:GTP:Cofactor E-> Beta-tubulin:GTP:Cofactor D:alpha-tubulin:GTP:Cofactor E: Cofactor D:GTP:beta tubulin [cytosol] [cytosol] + Cofactor E:GTP-alpha tubulin folding [cytosol] [cytosol] => beta tubulin:GTP: Cofactor D:alpha tubulin:GTP:Cofactor E [cytosol] [cytosol]
   Reactome R-HSA-389976, PMID 9265649
   Factor E:alpha tubulin and Factor D:beta tubulin interact with each other in a reversible reaction to form the complex (Factor E alpha tubulin:Factor D:beta tubulin) (Tian et al., 1997).
20. Hydrolysis of ATP and release of folded actin from CCT/TriC: CCT/TRiC:ATP:actin [cytosol] [cytosol] => CCT/TRiC:ADP [cytosol] [cytosol] + ACTB [cytosol] [cytosol] + 8 Pi [cytosol] [cytosol]
   Reactome R-HSA-390453, PMID 1351421, PMID 12732144
   TriC/CCT-mediated beta-actin folding involves rapid ATP-independent formation of a binary complex, followed by a slower ATP-dependent release of the native product (Gao et al., 1992). Group II chaperonins enclose substrate proteins following substrate binding through the formation of a "built- in" lid over the central cavity. Upon ATP binding, lid formation is triggered by the transition state of ATP hydrolysis (Meyer, et al., 2003).
21. ADP is exchanged for ATP in the (ADP:CCT/TriC):tubulin complex: CCT/TRiC:ADP:non-native tubulin [cytosol] [cytosol] + 8 ATP [cytosol] [cytosol] => 8 ADP [cytosol] [cytosol] + CCT/TRiC:ATP:unfolded tubulin complex [cytosol] [cytosol]
   Reactome R-HSA-389961, PMID 9153422, PMID 7909354
   The interaction between CCT and unfolded target proteins is thought to occur when CCT is in its ADP-bound state. ADP is then exchanged for ATP in CCT.
22. alpha-tubulin:GTP + Cofactor B -> alpha-tubulin:GTP: Cofactor B: GTP-alpha-tubulin folding intermediate [cytosol] [cytosol] + TBCB [cytosol] [cytosol] => Cofactor B:GTP-alpha tubulin [cytosol] [cytosol]
   Reactome R-HSA-389972, PMID 9265649, PMID 7592580
   Quasi-native alpha-tubulin folding intermediates generated via ATP-dependent interaction with CCT (Tian et al., 1995) are captured in a reversible reaction by cofactors B and/or E (Tian et al., 1997), forming the tubulin intermediate/cofactor complexes Factor B:alpha tubulin or Factor E:alpha tubulin.
23. PDCL releases folded G-beta from TRiC/CCT: p-S18,S19,S20,S25-PDCL:Partially folded G-protein beta 1-4:CCT/TRiC:ADP [cytosol] [cytosol] => CCT/TRiC:ADP [cytosol] [cytosol] + p-S18,S19,S20,S25-PDCL:G-protein beta 1-4 subunit [cytosol] [cytosol]
   Reactome R-HSA-8850527, PMID 16717095, PMID 15889144, PMID 19376773, PMID 25675501
   PDCL (PhLP1) enables completion of folding of G-protein beta subunits 1-4 (GNB1, GNB2, GNB3 and GNB4) by the TRiC/CCT chaperonin, resulting in the release of dimers of PDCL and folded G-protein beta 1-4 (Lukov et al. 2005, Lukov et al. 2006, Howlett et al. 2009, Plimpton et al. 2015).
24. Association of CCT/TriC with sphingosine kinase 1: CCT/TRiC:ADP [cytosol] [cytosol] + SPHK1 [cytosol] [cytosol] => CCT/TRiC:ADP:Sphingosine kinase 1 [cytosol] [cytosol]
   Reactome R-HSA-391266, PMID 18775504
   CCT/TRiC facilitates folding of newly translated SK1 into its mature active form (Zebol et al., 2008)
25. unfolded actin/tubulin associates with prefoldin: unfolded actin/tubulin [cytosol] [cytosol] + Prefoldin [cytosol] [cytosol] => Prefoldin-associated actin/tubulin [cytosol] [cytosol]
   Reactome R-HSA-389980, PMID 10209023
   During the synthesis of actin and tubulin, the nascent ribosome-associated chains bind to the heteromeric chaperone protein, prefoldin (PFD) (Hansen et al., 1999).
26. Beta-tubulin:GTP + Cofactor D ->  Beta-tubulin:GTP: Cofactor D: TBCD [cytosol] [cytosol] + GTP:beta-tubulin folding intermediate [cytosol] [cytosol] => Cofactor D:GTP:beta tubulin [cytosol] [cytosol]
   inhibitor: ARL2 [cytosol] [cytosol]
   Reactome R-HSA-389969, PMID 20740604, PMID 10831612, PMID 9265649, PMID 8706133
   Beta-tubulin folding intermediates generated via ATP-dependent interaction with TriC/CCT are captured by tubulin-specific chaperones A and D (TBCA and TBCD) (Tian et al. 1996, Tian et al. 1997) in a reversible reaction forming tubulin intermediate/cofactor complexes Factor A:beta tubulin or Factor D:beta tubulin. TBCD is involved in the tubulin-folding pathway, acting as a GTPase activating protein (GAP) for beta-tubulin. The ADP-ribosylation factor-like protein 2 (ARL2) is able to down-regulate TBCD specifically, thus preventing microtuble disruption (Bhamidipati et al. 2000, Tian et al. 2010).
27. Actin/tubulin:prefoldin complex associates with CCT/TriC: CCT/TRiC:ADP [cytosol] [cytosol] + Prefoldin-associated actin/tubulin [cytosol] [cytosol] => actin/tubulin-bound CCT/TRiC:ADP [cytosol] [cytosol] + Prefoldin [cytosol] [cytosol]
   Reactome R-HSA-389970, PMID 8104191
   Unfolded actins and tubulins compete efficiently for binding to TriC/CCT and their chaperonin binding sites appear to be at least in part overlapping (Melki et al., 1993).
28. Association of CCT/TriC with other substrates during biosynthesis (unknown chaperone): CCT/TRiC:ADP [cytosol] [cytosol] + unfolded CCT/TRiC substrate candidates [cytosol] [cytosol] => CCT/TRiC:substrate complex [cytosol] [cytosol]
   Reactome R-HSA-390470, PMID 19011634, PMID 12502735, PMID 21098288, PMID 21995946, PMID 23747015, PMID 24756126
   A combination of proteomic and bioinformatics analyses of TRiC substrates has revealed that they have complex topologies that are slow folding and aggregation prone (Yam et al., 2008). These substrates are also enriched in proteins that belong to oligomeric assemblies suggesting that TRiC plays a role in promoting complex assembly (Yam et al., 2008). Two possible mechanisms describing the role of TriC have been suggested (Yam et al., 2008). The processes of TRiC-mediated folding and assembly could be directly coupled, or TRiC could fold monomeric subunits and hold them in an assembly-competent state until they associate with the appropriate partner subunits. The complete list of TriC subsrates is not yet known. Many of its substrates that are targeted during biosynthesis are conserved betw